Regulon: cg1053 regulon
Species: Corynebacterium glutamicum ATCC 13032
Database: Abasy Atlas

Repressed targets (2):
- cg1054, RND superfamily drug efflux protein: strong evidence
- cg1053, TETR-family transcriptional regulator: strong evidence
